Regulon: NtcB regulon
Organism: Cyanothece sp. ATCC 51142
Source: RegPrecise 3
Regulator type: Transcription factor
Regulation mode: activator (repressor)
Size: 7 genes in 5 operons
Method: comparative genomics reconstruction; positions are relative to the first gene's start codon
Biological process: Nitrogen assimilation
Effector: Nitrite
Regulator family: LysR
Regulator locus tag: cce_0198
Regulog: NtcB - Cyanobacteria

Regulated operons:
- nirA-nrtP. Sites: ATGCAAAAAATCCAT at -127 (score 4.7); ATGCAAAAAACGGAT at -105 (score 4.1). Genes: nirA (cce_1223): ferredoxin--nitrite reductase; nrtP (cce_1222): nitrate/nitrite transporter.
- ntcB. Site: AGACAAAAACTCCAT at -125 (score 3.6). Genes: ntcB (cce_0198): nitrogen assimilation transcriptional activator NtcB.
- psbL-psbJ. Site: ATGCAGTTTATTCAA at -31 (score 4.2). Genes: psbL (cce_1304): photosystem II protein L; psbJ (cce_1303): photosystem II protein J.
- psbM. Site: ATGTGGAACCTGCAT at -247 (score 4.2). Genes: psbM (cce_0893): photosystem II reaction centre M protein.
- yrdC. Site: ATGCGTTTTTTGTAT at -69 (score 4.4). Genes: yrdC (cce_1062): putative YrdC-like RNA-binding protein.
